Organism: Candida albicans SC5314
Source: YEASTRACT+
Targets: 30 genes: 30 with DNA binding evidence, 0 with expression evidence, 0 with both
Sign: positive means that the factor raises the gene's expression

Chip-on-chip (direct evidence; PMID 27321996). Strain SC5314. Condition: Control. Genes bound (30):
AHP2, ALG11, ARG4, C1_02410C_A, C1_04110W_A, C1_06390W_A, C1_10200C_A, C2_00180C_A, C2_00630C_A, C2_08460C_A, C3_00210C_A, C3_01420C_A, C3_01620W_A, PET111, C4_04270W_A, C5_03910C_A, C6_04150W_A, CEF3, CR_04760C_A, DAL1, DAL4, ETR1, FCA1, GCN4, HBR2,
MRV1, PWP1, SAM50, URA3, URE2

Regulon: PPR1 regulon
Systematic name: C5_04970C_A
Product: Ppr1p
